Cytosolic DNA-sensing pathway (SBML model, repository biomodels-net/path2models)

Organism: Homo sapiens
Annotated as: KEGG hsa04623

Model of “Cytosolic DNA-sensing pathway” in “Homo sapiens (human)”
Specific families of pattern recognition receptors are responsible for detecting foreign DNA from invading microbes or host cells and generating innate immune responses. DAI is the first identified sensor of cytosolic DNA which activates the IRF and NF-{kappa}B transcription factors, leading to production of type I interferon and other cytokines. The second type of cytoplasmic DNA sensor is AIM2. Upon sensing DNA, AIM2 triggers the assembly of the inflammasome, culminating in interleukin maturation. In addition to these receptors, there is a mechanism to sense foreign DNA, with the host RNA polymerase III converting the DNA into RNA for recognition by the RNA sensor RIG-I. These pathways provide various means to alert the cell.
Original Entry
KGML comment: “Creation date: Mar 28, 2011 11:08:46 +0900 (GMT+09:00)”
KGML version was: 0.71

Compartments: Cytosolic DNA-sensing pathway (size 1)

Species
- CASP1: symbol qual_CASP1; KEGG hsa:834; GeneID 834; OMIM:147678; Ensembl ENSG00000137752; UniProt P29466 CASP1; hgnc HGNC:1499; EC 3.4.22.36. Original Kegg Entry Description for “CASP1, ICE, IL1BC, P45”: caspase 1, apoptosis-related cysteine peptidase (interleukin 1, beta, convertase) (EC:3.4.22.36)
- PYCARD: symbol qual_PYCARD; KEGG hsa:29108; GeneID 29108; OMIM:606838; Ensembl ENSG00000103490; UniProt Q9ULZ3 PYCARD; hgnc HGNC:16608. Original Kegg Entry Description for “PYCARD, ASC, CARD5, MGC10332, TMS, TMS-1, TMS1”: PYD and CARD domain containing
- AIM2: symbol qual_AIM2; KEGG hsa:9447; GeneID 9447; OMIM:604578; Ensembl ENSG00000163568; UniProt O14862 AIM2; hgnc HGNC:357. Original Kegg Entry Description for “AIM2, PYHIN4”: absent in melanoma 2
- IL1B: symbol qual_IL1B; KEGG hsa:3553; GeneID 3553; OMIM:147720; Ensembl ENSG00000125538; UniProt P01584 IL1B; hgnc HGNC:5992. Original Kegg Entry Description for “IL1B, IL-1, IL1-BETA, IL1F2”: interleukin 1, beta
- IL18: symbol qual_IL18; KEGG hsa:3606; GeneID 3606; OMIM:600953; Ensembl ENSG00000150782; UniProt Q14116 IL18; UniProt Q6WWJ7 IL18; hgnc HGNC:5986. Original Kegg Entry Description for “IL18, IGIF, IL-18, IL-1g, IL1F4, MGC12320”: interleukin 18 (interferon-gamma-inducing factor)
- ZBP1: symbol qual_ZBP1; KEGG hsa:81030; GeneID 81030; OMIM:606750; Ensembl ENSG00000124256; UniProt Q9H171 ZBP1; UniProt B3KVA1 ZBP1; UniProt A2A2F7 ZBP1; UniProt F5GYT1 ZBP1. Original Kegg Entry Description for “ZBP1, C20orf183, DAI, DLM-1, DLM1”: Z-DNA binding protein 1
- TBK1: symbol qual_TBK1; KEGG hsa:29110; GeneID 29110; OMIM:604834; Ensembl ENSG00000183735; UniProt Q9UHD2 TBK1; hgnc HGNC:11584; EC 2.7.11.10; EC 2.7.11.1. Original Kegg Entry Description for “TBK1, FLJ11330, NAK, T2K”: TANK-binding kinase 1 (EC:2.7.11.1)
- IKBKE: symbol qual_IKBKE; KEGG hsa:9641; GeneID 9641; OMIM:605048; Ensembl ENSG00000143466; UniProt Q14164 IKBKE; UniProt Q3B754 IKBKE; hgnc HGNC:14552; EC 2.7.11.10. Original Kegg Entry Description for “IKBKE, IKK-E, IKK-i, IKKE, IKKI, KIAA0151, MGC125294, MGC125295, MGC125297”: inhibitor of kappa light polypeptide gene enhancer in B-cells, kinase epsilon (EC:2.7.11.10)
- IRF3: symbol qual_IRF3; KEGG hsa:3661; GeneID 3661; OMIM:603734; Ensembl ENSG00000126456; UniProt Q14653 IRF3; UniProt Q7Z5G6 IRF3; UniProt E2GIM5; UniProt E2GIM7. Original Kegg Entry Description for “IRF3”: interferon regulatory factor 3
- IFNB1: symbol qual_IFNB1; KEGG hsa:3456; GeneID 3456; OMIM:147640; Ensembl ENSG00000171855; UniProt P01574 IFNB1; UniProt Q5VWC9 IFNB1; hgnc HGNC:5434. Original Kegg Entry Description for “IFNB1, IFB, IFF, IFNB, MGC96956”: interferon, beta 1, fibroblast
- IRF7: symbol qual_IRF7; KEGG hsa:3665; GeneID 3665; OMIM:605047; Ensembl ENSG00000185507; UniProt Q92985 IRF7; hgnc HGNC:6122. Original Kegg Entry Description for “IRF7, IRF-7H, IRF7A”: interferon regulatory factor 7
- IFNA: symbol qual_IFNA; KEGG hsa:3439; KEGG hsa:3440; KEGG hsa:3441; KEGG hsa:3442; KEGG hsa:3443; KEGG hsa:3444; KEGG hsa:3445; KEGG hsa:3446. Original Kegg Entry Description for “IFNA1, IFL, IFN, IFN-ALPHA, IFN-alphaD, IFNA13, IFNA@, MGC138207, MGC138505, MGC138507”: interferon, alpha 1 Description for “IFNA2, IFN-alphaA, IFNA, INFA2, MGC125764, MGC125765”: interferon, alpha 2 Description for “IFNA4, IFN-alpha4a, INFA4, MGC142200”: interferon, alpha 4 Description for “IFNA5, IFN-alphaG, INFA5”: interferon, alpha 5 Description for “IFNA6, IFN-alphaK”: interferon, alpha 6 Description for “IFNA7, IFN-alphaJ, IFNA-J”: interferon, alpha 7 Description for “IFNA8, IFN-alphaB”: interferon, alpha 8 Description for “IFNA10, IFN-alphaC, MGC119
- CXCL10: symbol qual_CXCL10; KEGG hsa:3627; GeneID 3627; OMIM:147310; Ensembl ENSG00000169245; UniProt P02778 CXCL10; hgnc HGNC:10637. Original Kegg Entry Description for “CXCL10, C7, IFI10, INP10, IP-10, SCYB10, crg-2, gIP-10, mob-1”: chemokine (C-X-C motif) ligand 10
- MAVS: symbol qual_MAVS; KEGG hsa:57506; GeneID 57506; OMIM:609676; Ensembl ENSG00000088888; UniProt Q7Z434 MAVS; UniProt F5H6C8 MAVS; hgnc HGNC:29233. Original Kegg Entry Description for “MAVS, CARDIF, DKFZp547C224, DKFZp666M015, FLJ27482, FLJ31698, FLJ35386, FLJ38051, FLJ41962, IPS-1, IPS1, KIAA1271, MGC3260, VISA”: mitochondrial antiviral signaling protein
- TMEM173: symbol qual_TMEM173; KEGG hsa:340061; GeneID 340061; OMIM:612374; Ensembl ENSG00000184584; UniProt Q86WV6 STING1; hgnc HGNC:27962. Original Kegg Entry Description for “TMEM173, ERIS, FLJ38577, MITA, MPYS, NET23, STING”: transmembrane protein 173
- RELA: symbol qual_RELA; KEGG hsa:4790; KEGG hsa:5970; GeneID 4790; GeneID 5970; OMIM:164011; OMIM:164014; Ensembl ENSG00000109320; Ensembl ENSG00000173039. Original Kegg Entry Description for “NFKB1, DKFZp686C01211, EBP-1, KBF1, MGC54151, NF-kappa-B, NF-kappaB, NFKB-p105, NFKB-p50, NFkappaB, p105, p50”: nuclear factor of kappa light polypeptide gene enhancer in B-cells 1 Description for “RELA, MGC131774, NFKB3, p65”: v-rel reticuloendotheliosis viral oncogene homolog A (avian)
- RIPK1: symbol qual_RIPK1; KEGG hsa:8737; GeneID 8737; OMIM:603453; Ensembl ENSG00000137275; UniProt Q13546 RIPK1; hgnc HGNC:10019; EC 2.7.11.1. Original Kegg Entry Description for “RIPK1, FLJ39204, RIP, RIP1”: receptor (TNFRSF)-interacting serine-threonine kinase 1 (EC:2.7.11.1)
- RIPK3: symbol qual_RIPK3; KEGG hsa:11035; GeneID 11035; OMIM:605817; Ensembl ENSG00000129465; UniProt Q9Y572 RIPK3; hgnc HGNC:10021; EC 2.7.11.1. Original Kegg Entry Description for “RIPK3, RIP3”: receptor-interacting serine-threonine kinase 3 (EC:2.7.11.1)
- ADAR: symbol qual_ADAR; KEGG hsa:103; GeneID 103; OMIM:146920; Ensembl ENSG00000160710; UniProt P55265 ADAR; hgnc HGNC:225; EC 3.5.4.-. Original Kegg Entry Description for “ADAR, ADAR1, DRADA, DSH, DSRAD, G1P1, IFI-4, IFI4, K88DSRBP, P136”: adenosine deaminase, RNA-specific
- IL6: symbol qual_IL6; KEGG hsa:3569; GeneID 3569; OMIM:147620; Ensembl ENSG00000136244; UniProt P05231 IL6; UniProt B4DVM1; UniProt Q75MH2; hgnc HGNC:6018. Original Kegg Entry Description for “IL6, BSF2, HGF, HSF, IFNB2, IL-6”: interleukin 6 (interferon, beta 2)
- IKBKG: symbol qual_IKBKG; KEGG hsa:1147; KEGG hsa:3551; KEGG hsa:8517; GeneID 1147; GeneID 3551; GeneID 8517; OMIM:600664; OMIM:603258. Original Kegg Entry Description for “CHUK, IKBKA, IKK-alpha, IKK1, IKKA, NFKBIKA, TCF16”: conserved helix-loop-helix ubiquitous kinase Description for “IKBKB, FLJ33771, FLJ36218, FLJ38368, FLJ40509, IKK-beta, IKK2, IKKB, MGC131801, NFKBIKB”: inhibitor of kappa light polypeptide gene enhancer in B-cells, kinase beta (EC:2.7.11.10) Description for “IKBKG, AMCBX1, FIP-3, FIP3, Fip3p, IKK-gamma, IP, IP1, IP2, IPD2, NEMO”: inhibitor of kappa light polypeptide gene enhancer in B-cells, kinase gamma
- DDX58: symbol qual_DDX58; KEGG hsa:23586; GeneID 23586; OMIM:609631; Ensembl ENSG00000107201; UniProt O95786 RIGI; hgnc HGNC:19102; EC 3.6.4.13; EC 3.6.3.14. Original Kegg Entry Description for “DDX58, DKFZp434J1111, DKFZp686N19181, FLJ13599, RIG-I”: DEAD (Asp-Glu-Ala-Asp) box polypeptide 58 (EC:3.6.4.13)
- IL33: symbol qual_IL33; KEGG hsa:90865; GeneID 90865; OMIM:608678; Ensembl ENSG00000137033; UniProt O95760 IL33; UniProt B4E1Q9 IL33; UniProt B4DJ35 IL33; hgnc HGNC:16028. Original Kegg Entry Description for “IL33, C9orf26, DKFZp586H0523, DVS27, IL1F11, NF-HEV, NFEHEV, RP11-575C20.2”: interleukin 33
- NFKBI: symbol qual_NFKBI; KEGG hsa:4792; KEGG hsa:4793; GeneID 4792; GeneID 4793; OMIM:164008; OMIM:604495; Ensembl ENSG00000100906; Ensembl ENSG00000104825. Original Kegg Entry Description for “NFKBIA, IKBA, MAD-3, NFKBI”: nuclear factor of kappa light polypeptide gene enhancer in B-cells inhibitor, alpha Description for “NFKBIB, IKBB, TRIP9”: nuclear factor of kappa light polypeptide gene enhancer in B-cells inhibitor, beta
- POLR: symbol qual_POLR; KEGG hsa:10621; KEGG hsa:10622; KEGG hsa:10623; KEGG hsa:11128; KEGG hsa:171568; KEGG hsa:51082; KEGG hsa:51728; KEGG hsa:5434. Original Kegg Entry Description for “POLR3F, MGC13517, RPC39, RPC6”: polymerase (RNA) III (DNA directed) polypeptide F, 39 kDa Description for “POLR3G, RPC32, RPC7”: polymerase (RNA) III (DNA directed) polypeptide G (32kD) Description for “POLR3C, RPC3, RPC62”: polymerase (RNA) III (DNA directed) polypeptide C (62kD) Description for “POLR3A, ADDH, HLD7, RPC1, RPC155, hRPC155”: polymerase (RNA) III (DNA directed) polypeptide A, 155kDa (EC:2.7.7.6) Description for “POLR3H, KIAA1665, MGC111097, MGC29654, RPC22.9, RPC8”: polymerase (RNA) III (DNA directed) polypeptide H (22.9kD) (EC:2.7.7.6) Descr
- RIG-I-like receptor signaling pathway: symbol qual_RIGIlike_receptor_signaling_pathway; KEGG hsa04622. Original Kegg Entry RIG-I-like receptor signaling pathway - Homo sapiens (human)
- CCL4: symbol qual_CCL4; KEGG hsa:388372; KEGG hsa:6351; KEGG hsa:9560; GeneID 388372; GeneID 6351; GeneID 9560; OMIM:610757; OMIM:182284. Original Kegg Entry Description for “CCL4L2, AT744.2, CCL4L, SCYA4L”: chemokine (C-C motif) ligand 4-like 2 Description for “CCL4, ACT2, AT744.1, G-26, HC21, LAG-1, LAG1, MGC104418, MGC126025, MGC126026, MIP-1-beta, MIP1B, MIP1B1, SCYA2, SCYA4”: chemokine (C-C motif) ligand 4 Description for “CCL4L1, AT744.2, CCL4L, LAG-1, LAG1, SCYA4L”: chemokine (C-C motif) ligand 4-like 1
- CCL5: symbol qual_CCL5; KEGG hsa:6352; GeneID 6352; OMIM:187011; Ensembl ENSG00000161570; UniProt P13501 CCL5; UniProt D0EI67; hgnc HGNC:10632. Original Kegg Entry Description for “CCL5, D17S136E, MGC17164, RANTES, SCYA5, SISd, TCP228”: chemokine (C-C motif) ligand 5
- TREX1: symbol qual_TREX1; KEGG hsa:11277; GeneID 11277; OMIM:606609; Ensembl ENSG00000213689; UniProt Q9NSU2 TREX1; hgnc HGNC:12269; EC 3.1.11.2. Original Kegg Entry Description for “TREX1, AGS1, CRV, DKFZp434J0310, DRN3, HERNS”: three prime repair exonuclease 1 (EC:3.1.11.2)
- Ubiquitin mediated proteolysis: symbol qual_Ubiquitin_mediated_proteolysis; KEGG hsa04120; GO:0016567. Original Kegg Entry Ubiquitin mediated proteolysis - Homo sapiens (human)

Logical rules
- MAVS: 
   inputs: DDX58 (activates)
- RELA: 
   inputs: MAVS (activates)
- TMEM173: 
   inputs: MAVS (regulates)
- TBK1: 
   inputs: TMEM173 (activates)
- IKBKE: 
   inputs: TMEM173 (activates)
- IRF3: 
   inputs: TBK1 (regulates)
- IRF7: 
   inputs: IKBKE (regulates)
- TBK1: 
   inputs: ZBP1 (activates)
- IKBKE: 
   inputs: ZBP1 (activates)
- IRF3: 
   inputs: ZBP1 (regulates)
- IRF7: 
   inputs: ZBP1 (regulates)
- RIPK1: 
   inputs: ZBP1 (regulates)
- IKBKG: 
   inputs: RIPK1 (activates)
- NFKBI: 
   inputs: IKBKG (activates)
- RELA: 
   inputs: NFKBI (regulates)
- RIPK3: 
   inputs: ZBP1 (regulates)
- PYCARD: 
   inputs: AIM2 (regulates)
- CASP1: 
   inputs: PYCARD (regulates)
- IRF7: 
   inputs: TBK1 (regulates)
- IRF3: 
   inputs: IKBKE (regulates)